Reaction class: O1a-O1a:*-Z:C1y-C1y
KEGG reaction class RC00799 (atom-type changes at the reaction centre, the different atoms and the matched atoms)

## Substrate-product pairs
  Cellobiose / Cellulose

## Reactions
  Cellulose + H2O <=> Cellulose + Cellobiose (R02886)

## Pathways
  Starch and sucrose metabolism (rn00500)
  Metabolic pathways (rn01100)

## Orthologs
  cellulose 1,4-beta-cellobiosidase [EC:3.2.1.91] (K01225)
  cellulose 1,4-beta-cellobiosidase [EC:3.2.1.91] (K19668)
